EC 5.3.1.7: mannose isomerase

Reaction catalysed:
- D-mannose = D-fructose
Other names: D-mannose isomerase
Comments:
- Also acts on D-lyxose and D-rhamnose.
Class: Isomerases (EC 5.-.-.-) > Intramolecular oxidoreductases (EC 5.3.-.-) > Interconverting aldoses and ketoses (EC 5.3.1.-)
Rhea reactions: D-mannose = D-fructose (RHEA:22604)
Cofactors recorded on its proteins: Mn(2+) (3)

Swiss-Prot proteins (6 in 6 organisms):
- Escherichia coli O157:H7: Z5688 (A0A6M7H989)
- Marinomonas mediterranea (strain ATCC 700492 / JCM 21426 / NBRC 103028 / MMB-1): Marme_2490 (F2JVT6)
- Pseudomonas cannabina pv. alisalensis: ALO83_00665 (A0A0P9JFY5)
- Serratia proteamaculans: lyxi (D5MTT1)
- Thermobifida fusca (Thermomonospora fusca): manI (A0A077LPS9)
- Thermosediminibacter oceani (strain ATCC BAA-1034 / DSM 16646 / JW/IW-1228P): Toce_1877 (D9RZ53)
